Smith2013 - Regulation of Insulin Signalling by Oxidative Stress (BioModels BIOMD0000000474) (part 4 of 8)

Organism: Rattus
Publication: PMID 23705851
Annotated as: GO:1900407, GO:0008286, DOID:9351

Smith2013 - Regulation of Insulin Signalling by Oxidative Stress
The model describes insulin signalling (in rodent adipocytes), which includes in addition to the core pathway, the transcriptional feedback through the Forkhead box type O (FOXO) transcription factor and interaction with oxidative stress.
This model is described in the article:
Computational modelling of the regulation of Insulin signalling by oxidative stress.
Smith GR, Shanley DP.
BMC Syst Biol. 2013 May 24;7:41.
Abstract:
BACKGROUND: Existing models of insulin signalling focus on short term dynamics, rather than the longer term dynamics necessary to understand many physiologically relevant behaviours. We have developed a model of insulin signalling in rodent adipocytes that includes both transcriptional feedback through the Forkhead box type O (FOXO) transcription factor, and interaction with oxidative stress, in addition to the core pathway. In the model Reactive Oxygen Species are both generated endogenously and can be applied externally. They regulate signalling though inhibition of phosphatases and induction of the activity of Stress Activated Protein Kinases, which themselves modulate feedbacks to insulin signalling and FOXO.
RESULTS: Insulin and oxidative stress combined produce a lower degree of activation of insulin signalling than insulin alone. Fasting (nutrient withdrawal) and weak oxidative stress upregulate antioxidant defences while stronger oxidative stress leads to a short term activation of insulin signalling but if prolonged can have other effects including degradation of the insulin receptor substrate (IRS1) and FOXO. At high insulin the protective effect of moderate oxidative stress may disappear.
CONCLUSION: Our model is consistent with a wide range of experimental data, some of which is difficult to explain. Oxidative stress can have effects that are both up- and down-regulatory on insulin signalling. Our model therefore shows the complexity of the interaction between the two pathways and highlights the need for such integrated computational models to give insight into the dysregulation of insulin signalling along with more data at the individual level.A complete SBML model file can be downloaded from BIOMODELS (https://www.ebi.ac.uk/biomodels-main) with unique identifier MODEL1212210000.Other files and scripts are available as additional files with this journal article and can be downloaded from https://github.com/graham1034/Smith2012_insulin_signalling.

212. conversion of dnabound_Foxo1_Pa0_Pd1_Pe0_pUb0 to dnabound_Foxo1_Pa0_Pd0_Pe0_pUb0 by PP2A: dnabound_Foxo1_Pa0_Pd1_Pe0_pUb0 [dnabound] => dnabound_Foxo1_Pa0_Pd0_Pe0_pUb0 [dnabound]
   modifiers: PP2A [cytoplasm] (raises the rate), dnabound_Foxo1_Pa0_Pd1_Pe0_pUb0 [dnabound]
   rate = dnabound * function_212(PP2A, cytoplasm, dnabound, dnabound_Foxo1_Pa0_Pd1_Pe0_pUb0, kdephos)
   with kdephos = 1e-06
213. conversion of cytoplasm_Foxo1_Pa0_Pd1_Pe0_pUb1 to cytoplasm_Foxo1_Pa0_Pd0_Pe0_pUb1 by PP2A: cytoplasm_Foxo1_Pa0_Pd1_Pe0_pUb1 [cytoplasm] => cytoplasm_Foxo1_Pa0_Pd0_Pe0_pUb1 [cytoplasm]
   modifiers: PP2A [cytoplasm] (raises the rate), cytoplasm_Foxo1_Pa0_Pd1_Pe0_pUb1 [cytoplasm]
   rate = cytoplasm * function_213(PP2A, cytoplasm, cytoplasm_Foxo1_Pa0_Pd1_Pe0_pUb1, kdephos)
   with kdephos = 1e-06
214. conversion of nucleus_Foxo1_Pa0_Pd1_Pe0_pUb1 to nucleus_Foxo1_Pa0_Pd0_Pe0_pUb1 by PP2A: nucleus_Foxo1_Pa0_Pd1_Pe0_pUb1 [nucleus] => nucleus_Foxo1_Pa0_Pd0_Pe0_pUb1 [nucleus]
   modifiers: PP2A [cytoplasm] (raises the rate), nucleus_Foxo1_Pa0_Pd1_Pe0_pUb1 [nucleus]
   rate = nucleus * function_214(PP2A, cytoplasm, kdephos, nucleus, nucleus_Foxo1_Pa0_Pd1_Pe0_pUb1)
   with kdephos = 1e-06
215. conversion of dnabound_Foxo1_Pa0_Pd1_Pe0_pUb1 to dnabound_Foxo1_Pa0_Pd0_Pe0_pUb1 by PP2A: dnabound_Foxo1_Pa0_Pd1_Pe0_pUb1 [dnabound] => dnabound_Foxo1_Pa0_Pd0_Pe0_pUb1 [dnabound]
   modifiers: PP2A [cytoplasm] (raises the rate), dnabound_Foxo1_Pa0_Pd1_Pe0_pUb1 [dnabound]
   rate = dnabound * function_215(PP2A, cytoplasm, dnabound, dnabound_Foxo1_Pa0_Pd1_Pe0_pUb1, kdephos)
   with kdephos = 1e-06
216. conversion of cytoplasm_Foxo1_Pa0_Pd1_Pe1_pUb0 to cytoplasm_Foxo1_Pa0_Pd0_Pe1_pUb0 by PP2A: cytoplasm_Foxo1_Pa0_Pd1_Pe1_pUb0 [cytoplasm] => cytoplasm_Foxo1_Pa0_Pd0_Pe1_pUb0 [cytoplasm]
   modifiers: PP2A [cytoplasm] (raises the rate), cytoplasm_Foxo1_Pa0_Pd1_Pe1_pUb0 [cytoplasm]
   rate = cytoplasm * function_216(PP2A, cytoplasm, cytoplasm_Foxo1_Pa0_Pd1_Pe1_pUb0, kdephos)
   with kdephos = 1e-06
217. conversion of nucleus_Foxo1_Pa0_Pd1_Pe1_pUb0 to nucleus_Foxo1_Pa0_Pd0_Pe1_pUb0 by PP2A: nucleus_Foxo1_Pa0_Pd1_Pe1_pUb0 [nucleus] => nucleus_Foxo1_Pa0_Pd0_Pe1_pUb0 [nucleus]
   modifiers: PP2A [cytoplasm] (raises the rate), nucleus_Foxo1_Pa0_Pd1_Pe1_pUb0 [nucleus]
   rate = nucleus * function_217(PP2A, cytoplasm, kdephos, nucleus, nucleus_Foxo1_Pa0_Pd1_Pe1_pUb0)
   with kdephos = 1e-06
218. conversion of dnabound_Foxo1_Pa0_Pd1_Pe1_pUb0 to dnabound_Foxo1_Pa0_Pd0_Pe1_pUb0 by PP2A: dnabound_Foxo1_Pa0_Pd1_Pe1_pUb0 [dnabound] => dnabound_Foxo1_Pa0_Pd0_Pe1_pUb0 [dnabound]
   modifiers: PP2A [cytoplasm] (raises the rate), dnabound_Foxo1_Pa0_Pd1_Pe1_pUb0 [dnabound]
   rate = dnabound * function_218(PP2A, cytoplasm, dnabound, dnabound_Foxo1_Pa0_Pd1_Pe1_pUb0, kdephos)
   with kdephos = 1e-06
219. conversion of cytoplasm_Foxo1_Pa0_Pd1_Pe1_pUb1 to cytoplasm_Foxo1_Pa0_Pd0_Pe1_pUb1 by PP2A: cytoplasm_Foxo1_Pa0_Pd1_Pe1_pUb1 [cytoplasm] => cytoplasm_Foxo1_Pa0_Pd0_Pe1_pUb1 [cytoplasm]
   modifiers: PP2A [cytoplasm] (raises the rate), cytoplasm_Foxo1_Pa0_Pd1_Pe1_pUb1 [cytoplasm]
   rate = cytoplasm * function_219(PP2A, cytoplasm, cytoplasm_Foxo1_Pa0_Pd1_Pe1_pUb1, kdephos)
   with kdephos = 1e-06
220. conversion of nucleus_Foxo1_Pa0_Pd1_Pe1_pUb1 to nucleus_Foxo1_Pa0_Pd0_Pe1_pUb1 by PP2A: nucleus_Foxo1_Pa0_Pd1_Pe1_pUb1 [nucleus] => nucleus_Foxo1_Pa0_Pd0_Pe1_pUb1 [nucleus]
   modifiers: PP2A [cytoplasm] (raises the rate), nucleus_Foxo1_Pa0_Pd1_Pe1_pUb1 [nucleus]
   rate = nucleus * function_220(PP2A, cytoplasm, kdephos, nucleus, nucleus_Foxo1_Pa0_Pd1_Pe1_pUb1)
   with kdephos = 1e-06
221. conversion of dnabound_Foxo1_Pa0_Pd1_Pe1_pUb1 to dnabound_Foxo1_Pa0_Pd0_Pe1_pUb1 by PP2A: dnabound_Foxo1_Pa0_Pd1_Pe1_pUb1 [dnabound] => dnabound_Foxo1_Pa0_Pd0_Pe1_pUb1 [dnabound]
   modifiers: PP2A [cytoplasm] (raises the rate), dnabound_Foxo1_Pa0_Pd1_Pe1_pUb1 [dnabound]
   rate = dnabound * function_221(PP2A, cytoplasm, dnabound, dnabound_Foxo1_Pa0_Pd1_Pe1_pUb1, kdephos)
   with kdephos = 1e-06
222. conversion of cytoplasm_Foxo1_Pa1_Pd0_Pe0_pUb0 to cytoplasm_Foxo1_Pa1_Pd1_Pe0_pUb0 by IKK_P: cytoplasm_Foxo1_Pa1_Pd0_Pe0_pUb0 [cytoplasm] => cytoplasm_Foxo1_Pa1_Pd1_Pe0_pUb0 [cytoplasm]
   modifiers: IKK_P [cytoplasm] (raises the rate), cytoplasm_Foxo1_Pa1_Pd0_Pe0_pUb0 [cytoplasm]
   rate = cytoplasm * function_222(IKK_P, by_ikk_phos_factor, cytoplasm, cytoplasm_Foxo1_Pa1_Pd0_Pe0_pUb0, kkin)
   with kkin = 5e-05
223. conversion of nucleus_Foxo1_Pa1_Pd0_Pe0_pUb0 to nucleus_Foxo1_Pa1_Pd1_Pe0_pUb0 by IKK_P: nucleus_Foxo1_Pa1_Pd0_Pe0_pUb0 [nucleus] => nucleus_Foxo1_Pa1_Pd1_Pe0_pUb0 [nucleus]
   modifiers: IKK_P [cytoplasm] (raises the rate), nucleus_Foxo1_Pa1_Pd0_Pe0_pUb0 [nucleus]
   rate = nucleus * function_223(IKK_P, by_ikk_phos_factor, cytoplasm, kkin, nucleus, nucleus_Foxo1_Pa1_Pd0_Pe0_pUb0)
   with kkin = 5e-05
224. conversion of dnabound_Foxo1_Pa1_Pd0_Pe0_pUb0 to dnabound_Foxo1_Pa1_Pd1_Pe0_pUb0 by IKK_P: dnabound_Foxo1_Pa1_Pd0_Pe0_pUb0 [dnabound] => dnabound_Foxo1_Pa1_Pd1_Pe0_pUb0 [dnabound]
   modifiers: IKK_P [cytoplasm] (raises the rate), dnabound_Foxo1_Pa1_Pd0_Pe0_pUb0 [dnabound]
   rate = dnabound * function_224(IKK_P, by_ikk_phos_factor, cytoplasm, dnabound, dnabound_Foxo1_Pa1_Pd0_Pe0_pUb0, kkin)
   with kkin = 5e-05
225. conversion of cytoplasm_Foxo1_Pa1_Pd0_Pe0_pUb1 to cytoplasm_Foxo1_Pa1_Pd1_Pe0_pUb1 by IKK_P: cytoplasm_Foxo1_Pa1_Pd0_Pe0_pUb1 [cytoplasm] => cytoplasm_Foxo1_Pa1_Pd1_Pe0_pUb1 [cytoplasm]
   modifiers: IKK_P [cytoplasm] (raises the rate), cytoplasm_Foxo1_Pa1_Pd0_Pe0_pUb1 [cytoplasm]
   rate = cytoplasm * function_225(IKK_P, by_ikk_phos_factor, cytoplasm, cytoplasm_Foxo1_Pa1_Pd0_Pe0_pUb1, kkin)
   with kkin = 5e-05
226. conversion of nucleus_Foxo1_Pa1_Pd0_Pe0_pUb1 to nucleus_Foxo1_Pa1_Pd1_Pe0_pUb1 by IKK_P: nucleus_Foxo1_Pa1_Pd0_Pe0_pUb1 [nucleus] => nucleus_Foxo1_Pa1_Pd1_Pe0_pUb1 [nucleus]
   modifiers: IKK_P [cytoplasm] (raises the rate), nucleus_Foxo1_Pa1_Pd0_Pe0_pUb1 [nucleus]
   rate = nucleus * function_226(IKK_P, by_ikk_phos_factor, cytoplasm, kkin, nucleus, nucleus_Foxo1_Pa1_Pd0_Pe0_pUb1)
   with kkin = 5e-05
227. conversion of dnabound_Foxo1_Pa1_Pd0_Pe0_pUb1 to dnabound_Foxo1_Pa1_Pd1_Pe0_pUb1 by IKK_P: dnabound_Foxo1_Pa1_Pd0_Pe0_pUb1 [dnabound] => dnabound_Foxo1_Pa1_Pd1_Pe0_pUb1 [dnabound]
   modifiers: IKK_P [cytoplasm] (raises the rate), dnabound_Foxo1_Pa1_Pd0_Pe0_pUb1 [dnabound]
   rate = dnabound * function_227(IKK_P, by_ikk_phos_factor, cytoplasm, dnabound, dnabound_Foxo1_Pa1_Pd0_Pe0_pUb1, kkin)
   with kkin = 5e-05
228. conversion of cytoplasm_Foxo1_Pa1_Pd0_Pe1_pUb0 to cytoplasm_Foxo1_Pa1_Pd1_Pe1_pUb0 by IKK_P: cytoplasm_Foxo1_Pa1_Pd0_Pe1_pUb0 [cytoplasm] => cytoplasm_Foxo1_Pa1_Pd1_Pe1_pUb0 [cytoplasm]
   modifiers: IKK_P [cytoplasm] (raises the rate), cytoplasm_Foxo1_Pa1_Pd0_Pe1_pUb0 [cytoplasm]
   rate = cytoplasm * function_228(IKK_P, by_ikk_phos_factor, cytoplasm, cytoplasm_Foxo1_Pa1_Pd0_Pe1_pUb0, kkin)
   with kkin = 5e-05
229. conversion of nucleus_Foxo1_Pa1_Pd0_Pe1_pUb0 to nucleus_Foxo1_Pa1_Pd1_Pe1_pUb0 by IKK_P: nucleus_Foxo1_Pa1_Pd0_Pe1_pUb0 [nucleus] => nucleus_Foxo1_Pa1_Pd1_Pe1_pUb0 [nucleus]
   modifiers: IKK_P [cytoplasm] (raises the rate), nucleus_Foxo1_Pa1_Pd0_Pe1_pUb0 [nucleus]
   rate = nucleus * function_229(IKK_P, by_ikk_phos_factor, cytoplasm, kkin, nucleus, nucleus_Foxo1_Pa1_Pd0_Pe1_pUb0)
   with kkin = 5e-05
230. conversion of dnabound_Foxo1_Pa1_Pd0_Pe1_pUb0 to dnabound_Foxo1_Pa1_Pd1_Pe1_pUb0 by IKK_P: dnabound_Foxo1_Pa1_Pd0_Pe1_pUb0 [dnabound] => dnabound_Foxo1_Pa1_Pd1_Pe1_pUb0 [dnabound]
   modifiers: IKK_P [cytoplasm] (raises the rate), dnabound_Foxo1_Pa1_Pd0_Pe1_pUb0 [dnabound]
   rate = dnabound * function_230(IKK_P, by_ikk_phos_factor, cytoplasm, dnabound, dnabound_Foxo1_Pa1_Pd0_Pe1_pUb0, kkin)
   with kkin = 5e-05
231. conversion of cytoplasm_Foxo1_Pa1_Pd0_Pe1_pUb1 to cytoplasm_Foxo1_Pa1_Pd1_Pe1_pUb1 by IKK_P: cytoplasm_Foxo1_Pa1_Pd0_Pe1_pUb1 [cytoplasm] => cytoplasm_Foxo1_Pa1_Pd1_Pe1_pUb1 [cytoplasm]
   modifiers: IKK_P [cytoplasm] (raises the rate), cytoplasm_Foxo1_Pa1_Pd0_Pe1_pUb1 [cytoplasm]
   rate = cytoplasm * function_231(IKK_P, by_ikk_phos_factor, cytoplasm, cytoplasm_Foxo1_Pa1_Pd0_Pe1_pUb1, kkin)
   with kkin = 5e-05
232. conversion of nucleus_Foxo1_Pa1_Pd0_Pe1_pUb1 to nucleus_Foxo1_Pa1_Pd1_Pe1_pUb1 by IKK_P: nucleus_Foxo1_Pa1_Pd0_Pe1_pUb1 [nucleus] => nucleus_Foxo1_Pa1_Pd1_Pe1_pUb1 [nucleus]
   modifiers: IKK_P [cytoplasm] (raises the rate), nucleus_Foxo1_Pa1_Pd0_Pe1_pUb1 [nucleus]
   rate = nucleus * function_232(IKK_P, by_ikk_phos_factor, cytoplasm, kkin, nucleus, nucleus_Foxo1_Pa1_Pd0_Pe1_pUb1)
   with kkin = 5e-05
233. conversion of dnabound_Foxo1_Pa1_Pd0_Pe1_pUb1 to dnabound_Foxo1_Pa1_Pd1_Pe1_pUb1 by IKK_P: dnabound_Foxo1_Pa1_Pd0_Pe1_pUb1 [dnabound] => dnabound_Foxo1_Pa1_Pd1_Pe1_pUb1 [dnabound]
   modifiers: IKK_P [cytoplasm] (raises the rate), dnabound_Foxo1_Pa1_Pd0_Pe1_pUb1 [dnabound]
   rate = dnabound * function_233(IKK_P, by_ikk_phos_factor, cytoplasm, dnabound, dnabound_Foxo1_Pa1_Pd0_Pe1_pUb1, kkin)
   with kkin = 5e-05
234. conversion of cytoplasm_Foxo1_Pa1_Pd1_Pe0_pUb0 to cytoplasm_Foxo1_Pa1_Pd0_Pe0_pUb0 by PP2A: cytoplasm_Foxo1_Pa1_Pd1_Pe0_pUb0 [cytoplasm] => cytoplasm_Foxo1_Pa1_Pd0_Pe0_pUb0 [cytoplasm]
   modifiers: PP2A [cytoplasm] (raises the rate), cytoplasm_Foxo1_Pa1_Pd1_Pe0_pUb0 [cytoplasm]
   rate = cytoplasm * function_234(PP2A, cytoplasm, cytoplasm_Foxo1_Pa1_Pd1_Pe0_pUb0, kdephos)
   with kdephos = 1e-06
235. conversion of nucleus_Foxo1_Pa1_Pd1_Pe0_pUb0 to nucleus_Foxo1_Pa1_Pd0_Pe0_pUb0 by PP2A: nucleus_Foxo1_Pa1_Pd1_Pe0_pUb0 [nucleus] => nucleus_Foxo1_Pa1_Pd0_Pe0_pUb0 [nucleus]
   modifiers: PP2A [cytoplasm] (raises the rate), nucleus_Foxo1_Pa1_Pd1_Pe0_pUb0 [nucleus]
   rate = nucleus * function_235(PP2A, cytoplasm, kdephos, nucleus, nucleus_Foxo1_Pa1_Pd1_Pe0_pUb0)
   with kdephos = 1e-06
236. conversion of dnabound_Foxo1_Pa1_Pd1_Pe0_pUb0 to dnabound_Foxo1_Pa1_Pd0_Pe0_pUb0 by PP2A: dnabound_Foxo1_Pa1_Pd1_Pe0_pUb0 [dnabound] => dnabound_Foxo1_Pa1_Pd0_Pe0_pUb0 [dnabound]
   modifiers: PP2A [cytoplasm] (raises the rate), dnabound_Foxo1_Pa1_Pd1_Pe0_pUb0 [dnabound]
   rate = dnabound * function_236(PP2A, cytoplasm, dnabound, dnabound_Foxo1_Pa1_Pd1_Pe0_pUb0, kdephos)
   with kdephos = 1e-06
237. conversion of cytoplasm_Foxo1_Pa1_Pd1_Pe0_pUb1 to cytoplasm_Foxo1_Pa1_Pd0_Pe0_pUb1 by PP2A: cytoplasm_Foxo1_Pa1_Pd1_Pe0_pUb1 [cytoplasm] => cytoplasm_Foxo1_Pa1_Pd0_Pe0_pUb1 [cytoplasm]
   modifiers: PP2A [cytoplasm] (raises the rate), cytoplasm_Foxo1_Pa1_Pd1_Pe0_pUb1 [cytoplasm]
   rate = cytoplasm * function_237(PP2A, cytoplasm, cytoplasm_Foxo1_Pa1_Pd1_Pe0_pUb1, kdephos)
   with kdephos = 1e-06
238. conversion of nucleus_Foxo1_Pa1_Pd1_Pe0_pUb1 to nucleus_Foxo1_Pa1_Pd0_Pe0_pUb1 by PP2A: nucleus_Foxo1_Pa1_Pd1_Pe0_pUb1 [nucleus] => nucleus_Foxo1_Pa1_Pd0_Pe0_pUb1 [nucleus]
   modifiers: PP2A [cytoplasm] (raises the rate), nucleus_Foxo1_Pa1_Pd1_Pe0_pUb1 [nucleus]
   rate = nucleus * function_238(PP2A, cytoplasm, kdephos, nucleus, nucleus_Foxo1_Pa1_Pd1_Pe0_pUb1)
   with kdephos = 1e-06
239. conversion of dnabound_Foxo1_Pa1_Pd1_Pe0_pUb1 to dnabound_Foxo1_Pa1_Pd0_Pe0_pUb1 by PP2A: dnabound_Foxo1_Pa1_Pd1_Pe0_pUb1 [dnabound] => dnabound_Foxo1_Pa1_Pd0_Pe0_pUb1 [dnabound]
   modifiers: PP2A [cytoplasm] (raises the rate), dnabound_Foxo1_Pa1_Pd1_Pe0_pUb1 [dnabound]
   rate = dnabound * function_239(PP2A, cytoplasm, dnabound, dnabound_Foxo1_Pa1_Pd1_Pe0_pUb1, kdephos)
   with kdephos = 1e-06
240. conversion of cytoplasm_Foxo1_Pa1_Pd1_Pe1_pUb0 to cytoplasm_Foxo1_Pa1_Pd0_Pe1_pUb0 by PP2A: cytoplasm_Foxo1_Pa1_Pd1_Pe1_pUb0 [cytoplasm] => cytoplasm_Foxo1_Pa1_Pd0_Pe1_pUb0 [cytoplasm]
   modifiers: PP2A [cytoplasm] (raises the rate), cytoplasm_Foxo1_Pa1_Pd1_Pe1_pUb0 [cytoplasm]
   rate = cytoplasm * function_240(PP2A, cytoplasm, cytoplasm_Foxo1_Pa1_Pd1_Pe1_pUb0, kdephos)
   with kdephos = 1e-06
241. conversion of nucleus_Foxo1_Pa1_Pd1_Pe1_pUb0 to nucleus_Foxo1_Pa1_Pd0_Pe1_pUb0 by PP2A: nucleus_Foxo1_Pa1_Pd1_Pe1_pUb0 [nucleus] => nucleus_Foxo1_Pa1_Pd0_Pe1_pUb0 [nucleus]
   modifiers: PP2A [cytoplasm] (raises the rate), nucleus_Foxo1_Pa1_Pd1_Pe1_pUb0 [nucleus]
   rate = nucleus * function_241(PP2A, cytoplasm, kdephos, nucleus, nucleus_Foxo1_Pa1_Pd1_Pe1_pUb0)
   with kdephos = 1e-06
242. conversion of dnabound_Foxo1_Pa1_Pd1_Pe1_pUb0 to dnabound_Foxo1_Pa1_Pd0_Pe1_pUb0 by PP2A: dnabound_Foxo1_Pa1_Pd1_Pe1_pUb0 [dnabound] => dnabound_Foxo1_Pa1_Pd0_Pe1_pUb0 [dnabound]
   modifiers: PP2A [cytoplasm] (raises the rate), dnabound_Foxo1_Pa1_Pd1_Pe1_pUb0 [dnabound]
   rate = dnabound * function_242(PP2A, cytoplasm, dnabound, dnabound_Foxo1_Pa1_Pd1_Pe1_pUb0, kdephos)
   with kdephos = 1e-06
243. conversion of cytoplasm_Foxo1_Pa1_Pd1_Pe1_pUb1 to cytoplasm_Foxo1_Pa1_Pd0_Pe1_pUb1 by PP2A: cytoplasm_Foxo1_Pa1_Pd1_Pe1_pUb1 [cytoplasm] => cytoplasm_Foxo1_Pa1_Pd0_Pe1_pUb1 [cytoplasm]
   modifiers: PP2A [cytoplasm] (raises the rate), cytoplasm_Foxo1_Pa1_Pd1_Pe1_pUb1 [cytoplasm]
   rate = cytoplasm * function_243(PP2A, cytoplasm, cytoplasm_Foxo1_Pa1_Pd1_Pe1_pUb1, kdephos)
   with kdephos = 1e-06
244. conversion of nucleus_Foxo1_Pa1_Pd1_Pe1_pUb1 to nucleus_Foxo1_Pa1_Pd0_Pe1_pUb1 by PP2A: nucleus_Foxo1_Pa1_Pd1_Pe1_pUb1 [nucleus] => nucleus_Foxo1_Pa1_Pd0_Pe1_pUb1 [nucleus]
   modifiers: PP2A [cytoplasm] (raises the rate), nucleus_Foxo1_Pa1_Pd1_Pe1_pUb1 [nucleus]
   rate = nucleus * function_244(PP2A, cytoplasm, kdephos, nucleus, nucleus_Foxo1_Pa1_Pd1_Pe1_pUb1)
   with kdephos = 1e-06
245. conversion of dnabound_Foxo1_Pa1_Pd1_Pe1_pUb1 to dnabound_Foxo1_Pa1_Pd0_Pe1_pUb1 by PP2A: dnabound_Foxo1_Pa1_Pd1_Pe1_pUb1 [dnabound] => dnabound_Foxo1_Pa1_Pd0_Pe1_pUb1 [dnabound]
   modifiers: PP2A [cytoplasm] (raises the rate), dnabound_Foxo1_Pa1_Pd1_Pe1_pUb1 [dnabound]
   rate = dnabound * function_245(PP2A, cytoplasm, dnabound, dnabound_Foxo1_Pa1_Pd1_Pe1_pUb1, kdephos)
   with kdephos = 1e-06
246. conversion of cytoplasm_Foxo1_Pa0_Pd0_Pe0_pUb0 to cytoplasm_Foxo1_Pa0_Pd0_Pe1_pUb0 by JNK_P: cytoplasm_Foxo1_Pa0_Pd0_Pe0_pUb0 [cytoplasm] => cytoplasm_Foxo1_Pa0_Pd0_Pe1_pUb0 [cytoplasm]
   modifiers: JNK_P [cytoplasm] (raises the rate), cytoplasm_Foxo1_Pa0_Pd0_Pe0_pUb0 [cytoplasm]
   rate = cytoplasm * function_246(JNK_P, by_jnk_phos_factor, cytoplasm, cytoplasm_Foxo1_Pa0_Pd0_Pe0_pUb0, kkin)
   with kkin = 5e-05
247. conversion of nucleus_Foxo1_Pa0_Pd0_Pe0_pUb0 to nucleus_Foxo1_Pa0_Pd0_Pe1_pUb0 by JNK_P: nucleus_Foxo1_Pa0_Pd0_Pe0_pUb0 [nucleus] => nucleus_Foxo1_Pa0_Pd0_Pe1_pUb0 [nucleus]
   modifiers: JNK_P [cytoplasm] (raises the rate), nucleus_Foxo1_Pa0_Pd0_Pe0_pUb0 [nucleus]
   rate = nucleus * function_247(JNK_P, by_jnk_phos_factor, cytoplasm, kkin, nucleus, nucleus_Foxo1_Pa0_Pd0_Pe0_pUb0)
   with kkin = 5e-05
248. conversion of dnabound_Foxo1_Pa0_Pd0_Pe0_pUb0 to dnabound_Foxo1_Pa0_Pd0_Pe1_pUb0 by JNK_P: dnabound_Foxo1_Pa0_Pd0_Pe0_pUb0 [dnabound] => dnabound_Foxo1_Pa0_Pd0_Pe1_pUb0 [dnabound]
   modifiers: JNK_P [cytoplasm] (raises the rate), dnabound_Foxo1_Pa0_Pd0_Pe0_pUb0 [dnabound]
   rate = dnabound * function_248(JNK_P, by_jnk_phos_factor, cytoplasm, dnabound, dnabound_Foxo1_Pa0_Pd0_Pe0_pUb0, kkin)
   with kkin = 5e-05
249. conversion of cytoplasm_Foxo1_Pa0_Pd0_Pe0_pUb1 to cytoplasm_Foxo1_Pa0_Pd0_Pe1_pUb1 by JNK_P: cytoplasm_Foxo1_Pa0_Pd0_Pe0_pUb1 [cytoplasm] => cytoplasm_Foxo1_Pa0_Pd0_Pe1_pUb1 [cytoplasm]
   modifiers: JNK_P [cytoplasm] (raises the rate), cytoplasm_Foxo1_Pa0_Pd0_Pe0_pUb1 [cytoplasm]
   rate = cytoplasm * function_249(JNK_P, by_jnk_phos_factor, cytoplasm, cytoplasm_Foxo1_Pa0_Pd0_Pe0_pUb1, kkin)
   with kkin = 5e-05
250. conversion of nucleus_Foxo1_Pa0_Pd0_Pe0_pUb1 to nucleus_Foxo1_Pa0_Pd0_Pe1_pUb1 by JNK_P: nucleus_Foxo1_Pa0_Pd0_Pe0_pUb1 [nucleus] => nucleus_Foxo1_Pa0_Pd0_Pe1_pUb1 [nucleus]
   modifiers: JNK_P [cytoplasm] (raises the rate), nucleus_Foxo1_Pa0_Pd0_Pe0_pUb1 [nucleus]
   rate = nucleus * function_250(JNK_P, by_jnk_phos_factor, cytoplasm, kkin, nucleus, nucleus_Foxo1_Pa0_Pd0_Pe0_pUb1)
   with kkin = 5e-05
251. conversion of dnabound_Foxo1_Pa0_Pd0_Pe0_pUb1 to dnabound_Foxo1_Pa0_Pd0_Pe1_pUb1 by JNK_P: dnabound_Foxo1_Pa0_Pd0_Pe0_pUb1 [dnabound] => dnabound_Foxo1_Pa0_Pd0_Pe1_pUb1 [dnabound]
   modifiers: JNK_P [cytoplasm] (raises the rate), dnabound_Foxo1_Pa0_Pd0_Pe0_pUb1 [dnabound]
   rate = dnabound * function_251(JNK_P, by_jnk_phos_factor, cytoplasm, dnabound, dnabound_Foxo1_Pa0_Pd0_Pe0_pUb1, kkin)
   with kkin = 5e-05
252. conversion of cytoplasm_Foxo1_Pa0_Pd0_Pe1_pUb0 to cytoplasm_Foxo1_Pa0_Pd0_Pe0_pUb0 by PP2A: cytoplasm_Foxo1_Pa0_Pd0_Pe1_pUb0 [cytoplasm] => cytoplasm_Foxo1_Pa0_Pd0_Pe0_pUb0 [cytoplasm]
   modifiers: PP2A [cytoplasm] (raises the rate), cytoplasm_Foxo1_Pa0_Pd0_Pe1_pUb0 [cytoplasm]
   rate = cytoplasm * function_252(PP2A, cytoplasm, cytoplasm_Foxo1_Pa0_Pd0_Pe1_pUb0, kdephos)
   with kdephos = 1e-06
253. conversion of nucleus_Foxo1_Pa0_Pd0_Pe1_pUb0 to nucleus_Foxo1_Pa0_Pd0_Pe0_pUb0 by PP2A: nucleus_Foxo1_Pa0_Pd0_Pe1_pUb0 [nucleus] => nucleus_Foxo1_Pa0_Pd0_Pe0_pUb0 [nucleus]
   modifiers: PP2A [cytoplasm] (raises the rate), nucleus_Foxo1_Pa0_Pd0_Pe1_pUb0 [nucleus]
   rate = nucleus * function_253(PP2A, cytoplasm, kdephos, nucleus, nucleus_Foxo1_Pa0_Pd0_Pe1_pUb0)
   with kdephos = 1e-06
254. conversion of dnabound_Foxo1_Pa0_Pd0_Pe1_pUb0 to dnabound_Foxo1_Pa0_Pd0_Pe0_pUb0 by PP2A: dnabound_Foxo1_Pa0_Pd0_Pe1_pUb0 [dnabound] => dnabound_Foxo1_Pa0_Pd0_Pe0_pUb0 [dnabound]
   modifiers: PP2A [cytoplasm] (raises the rate), dnabound_Foxo1_Pa0_Pd0_Pe1_pUb0 [dnabound]
   rate = dnabound * function_254(PP2A, cytoplasm, dnabound, dnabound_Foxo1_Pa0_Pd0_Pe1_pUb0, kdephos)
   with kdephos = 1e-06
255. conversion of cytoplasm_Foxo1_Pa0_Pd0_Pe1_pUb1 to cytoplasm_Foxo1_Pa0_Pd0_Pe0_pUb1 by PP2A: cytoplasm_Foxo1_Pa0_Pd0_Pe1_pUb1 [cytoplasm] => cytoplasm_Foxo1_Pa0_Pd0_Pe0_pUb1 [cytoplasm]
   modifiers: PP2A [cytoplasm] (raises the rate), cytoplasm_Foxo1_Pa0_Pd0_Pe1_pUb1 [cytoplasm]
   rate = cytoplasm * function_255(PP2A, cytoplasm, cytoplasm_Foxo1_Pa0_Pd0_Pe1_pUb1, kdephos)
   with kdephos = 1e-06
256. conversion of nucleus_Foxo1_Pa0_Pd0_Pe1_pUb1 to nucleus_Foxo1_Pa0_Pd0_Pe0_pUb1 by PP2A: nucleus_Foxo1_Pa0_Pd0_Pe1_pUb1 [nucleus] => nucleus_Foxo1_Pa0_Pd0_Pe0_pUb1 [nucleus]
   modifiers: PP2A [cytoplasm] (raises the rate), nucleus_Foxo1_Pa0_Pd0_Pe1_pUb1 [nucleus]
   rate = nucleus * function_256(PP2A, cytoplasm, kdephos, nucleus, nucleus_Foxo1_Pa0_Pd0_Pe1_pUb1)
   with kdephos = 1e-06
257. conversion of dnabound_Foxo1_Pa0_Pd0_Pe1_pUb1 to dnabound_Foxo1_Pa0_Pd0_Pe0_pUb1 by PP2A: dnabound_Foxo1_Pa0_Pd0_Pe1_pUb1 [dnabound] => dnabound_Foxo1_Pa0_Pd0_Pe0_pUb1 [dnabound]
   modifiers: PP2A [cytoplasm] (raises the rate), dnabound_Foxo1_Pa0_Pd0_Pe1_pUb1 [dnabound]
   rate = dnabound * function_257(PP2A, cytoplasm, dnabound, dnabound_Foxo1_Pa0_Pd0_Pe1_pUb1, kdephos)
   with kdephos = 1e-06
258. conversion of cytoplasm_Foxo1_Pa0_Pd1_Pe0_pUb0 to cytoplasm_Foxo1_Pa0_Pd1_Pe1_pUb0 by JNK_P: cytoplasm_Foxo1_Pa0_Pd1_Pe0_pUb0 [cytoplasm] => cytoplasm_Foxo1_Pa0_Pd1_Pe1_pUb0 [cytoplasm]
   modifiers: JNK_P [cytoplasm] (raises the rate), cytoplasm_Foxo1_Pa0_Pd1_Pe0_pUb0 [cytoplasm]
   rate = cytoplasm * function_258(JNK_P, by_jnk_phos_factor, cytoplasm, cytoplasm_Foxo1_Pa0_Pd1_Pe0_pUb0, kkin)
   with kkin = 5e-05
259. conversion of nucleus_Foxo1_Pa0_Pd1_Pe0_pUb0 to nucleus_Foxo1_Pa0_Pd1_Pe1_pUb0 by JNK_P: nucleus_Foxo1_Pa0_Pd1_Pe0_pUb0 [nucleus] => nucleus_Foxo1_Pa0_Pd1_Pe1_pUb0 [nucleus]
   modifiers: JNK_P [cytoplasm] (raises the rate), nucleus_Foxo1_Pa0_Pd1_Pe0_pUb0 [nucleus]
   rate = nucleus * function_259(JNK_P, by_jnk_phos_factor, cytoplasm, kkin, nucleus, nucleus_Foxo1_Pa0_Pd1_Pe0_pUb0)
   with kkin = 5e-05
260. conversion of dnabound_Foxo1_Pa0_Pd1_Pe0_pUb0 to dnabound_Foxo1_Pa0_Pd1_Pe1_pUb0 by JNK_P: dnabound_Foxo1_Pa0_Pd1_Pe0_pUb0 [dnabound] => dnabound_Foxo1_Pa0_Pd1_Pe1_pUb0 [dnabound]
   modifiers: JNK_P [cytoplasm] (raises the rate), dnabound_Foxo1_Pa0_Pd1_Pe0_pUb0 [dnabound]
   rate = dnabound * function_260(JNK_P, by_jnk_phos_factor, cytoplasm, dnabound, dnabound_Foxo1_Pa0_Pd1_Pe0_pUb0, kkin)
   with kkin = 5e-05
261. conversion of cytoplasm_Foxo1_Pa0_Pd1_Pe0_pUb1 to cytoplasm_Foxo1_Pa0_Pd1_Pe1_pUb1 by JNK_P: cytoplasm_Foxo1_Pa0_Pd1_Pe0_pUb1 [cytoplasm] => cytoplasm_Foxo1_Pa0_Pd1_Pe1_pUb1 [cytoplasm]
   modifiers: JNK_P [cytoplasm] (raises the rate), cytoplasm_Foxo1_Pa0_Pd1_Pe0_pUb1 [cytoplasm]
   rate = cytoplasm * function_261(JNK_P, by_jnk_phos_factor, cytoplasm, cytoplasm_Foxo1_Pa0_Pd1_Pe0_pUb1, kkin)
   with kkin = 5e-05
262. conversion of nucleus_Foxo1_Pa0_Pd1_Pe0_pUb1 to nucleus_Foxo1_Pa0_Pd1_Pe1_pUb1 by JNK_P: nucleus_Foxo1_Pa0_Pd1_Pe0_pUb1 [nucleus] => nucleus_Foxo1_Pa0_Pd1_Pe1_pUb1 [nucleus]
   modifiers: JNK_P [cytoplasm] (raises the rate), nucleus_Foxo1_Pa0_Pd1_Pe0_pUb1 [nucleus]
   rate = nucleus * function_262(JNK_P, by_jnk_phos_factor, cytoplasm, kkin, nucleus, nucleus_Foxo1_Pa0_Pd1_Pe0_pUb1)
   with kkin = 5e-05
263. conversion of dnabound_Foxo1_Pa0_Pd1_Pe0_pUb1 to dnabound_Foxo1_Pa0_Pd1_Pe1_pUb1 by JNK_P: dnabound_Foxo1_Pa0_Pd1_Pe0_pUb1 [dnabound] => dnabound_Foxo1_Pa0_Pd1_Pe1_pUb1 [dnabound]
   modifiers: JNK_P [cytoplasm] (raises the rate), dnabound_Foxo1_Pa0_Pd1_Pe0_pUb1 [dnabound]
   rate = dnabound * function_263(JNK_P, by_jnk_phos_factor, cytoplasm, dnabound, dnabound_Foxo1_Pa0_Pd1_Pe0_pUb1, kkin)
   with kkin = 5e-05
264. conversion of cytoplasm_Foxo1_Pa0_Pd1_Pe1_pUb0 to cytoplasm_Foxo1_Pa0_Pd1_Pe0_pUb0 by PP2A: cytoplasm_Foxo1_Pa0_Pd1_Pe1_pUb0 [cytoplasm] => cytoplasm_Foxo1_Pa0_Pd1_Pe0_pUb0 [cytoplasm]
   modifiers: PP2A [cytoplasm] (raises the rate), cytoplasm_Foxo1_Pa0_Pd1_Pe1_pUb0 [cytoplasm]
   rate = cytoplasm * function_264(PP2A, cytoplasm, cytoplasm_Foxo1_Pa0_Pd1_Pe1_pUb0, kdephos)
   with kdephos = 1e-06
265. conversion of nucleus_Foxo1_Pa0_Pd1_Pe1_pUb0 to nucleus_Foxo1_Pa0_Pd1_Pe0_pUb0 by PP2A: nucleus_Foxo1_Pa0_Pd1_Pe1_pUb0 [nucleus] => nucleus_Foxo1_Pa0_Pd1_Pe0_pUb0 [nucleus]
   modifiers: PP2A [cytoplasm] (raises the rate), nucleus_Foxo1_Pa0_Pd1_Pe1_pUb0 [nucleus]
   rate = nucleus * function_265(PP2A, cytoplasm, kdephos, nucleus, nucleus_Foxo1_Pa0_Pd1_Pe1_pUb0)
   with kdephos = 1e-06
266. conversion of dnabound_Foxo1_Pa0_Pd1_Pe1_pUb0 to dnabound_Foxo1_Pa0_Pd1_Pe0_pUb0 by PP2A: dnabound_Foxo1_Pa0_Pd1_Pe1_pUb0 [dnabound] => dnabound_Foxo1_Pa0_Pd1_Pe0_pUb0 [dnabound]
   modifiers: PP2A [cytoplasm] (raises the rate), dnabound_Foxo1_Pa0_Pd1_Pe1_pUb0 [dnabound]
   rate = dnabound * function_266(PP2A, cytoplasm, dnabound, dnabound_Foxo1_Pa0_Pd1_Pe1_pUb0, kdephos)
   with kdephos = 1e-06
267. conversion of cytoplasm_Foxo1_Pa0_Pd1_Pe1_pUb1 to cytoplasm_Foxo1_Pa0_Pd1_Pe0_pUb1 by PP2A: cytoplasm_Foxo1_Pa0_Pd1_Pe1_pUb1 [cytoplasm] => cytoplasm_Foxo1_Pa0_Pd1_Pe0_pUb1 [cytoplasm]
   modifiers: PP2A [cytoplasm] (raises the rate), cytoplasm_Foxo1_Pa0_Pd1_Pe1_pUb1 [cytoplasm]
   rate = cytoplasm * function_267(PP2A, cytoplasm, cytoplasm_Foxo1_Pa0_Pd1_Pe1_pUb1, kdephos)
   with kdephos = 1e-06
268. conversion of nucleus_Foxo1_Pa0_Pd1_Pe1_pUb1 to nucleus_Foxo1_Pa0_Pd1_Pe0_pUb1 by PP2A: nucleus_Foxo1_Pa0_Pd1_Pe1_pUb1 [nucleus] => nucleus_Foxo1_Pa0_Pd1_Pe0_pUb1 [nucleus]
   modifiers: PP2A [cytoplasm] (raises the rate), nucleus_Foxo1_Pa0_Pd1_Pe1_pUb1 [nucleus]
   rate = nucleus * function_268(PP2A, cytoplasm, kdephos, nucleus, nucleus_Foxo1_Pa0_Pd1_Pe1_pUb1)
   with kdephos = 1e-06
269. conversion of dnabound_Foxo1_Pa0_Pd1_Pe1_pUb1 to dnabound_Foxo1_Pa0_Pd1_Pe0_pUb1 by PP2A: dnabound_Foxo1_Pa0_Pd1_Pe1_pUb1 [dnabound] => dnabound_Foxo1_Pa0_Pd1_Pe0_pUb1 [dnabound]
   modifiers: PP2A [cytoplasm] (raises the rate), dnabound_Foxo1_Pa0_Pd1_Pe1_pUb1 [dnabound]
   rate = dnabound * function_269(PP2A, cytoplasm, dnabound, dnabound_Foxo1_Pa0_Pd1_Pe1_pUb1, kdephos)
   with kdephos = 1e-06
270. conversion of cytoplasm_Foxo1_Pa1_Pd0_Pe0_pUb0 to cytoplasm_Foxo1_Pa1_Pd0_Pe1_pUb0 by JNK_P: cytoplasm_Foxo1_Pa1_Pd0_Pe0_pUb0 [cytoplasm] => cytoplasm_Foxo1_Pa1_Pd0_Pe1_pUb0 [cytoplasm]
   modifiers: JNK_P [cytoplasm] (raises the rate), cytoplasm_Foxo1_Pa1_Pd0_Pe0_pUb0 [cytoplasm]
   rate = cytoplasm * function_270(JNK_P, by_jnk_phos_factor, cytoplasm, cytoplasm_Foxo1_Pa1_Pd0_Pe0_pUb0, kkin)
   with kkin = 5e-05
271. conversion of nucleus_Foxo1_Pa1_Pd0_Pe0_pUb0 to nucleus_Foxo1_Pa1_Pd0_Pe1_pUb0 by JNK_P: nucleus_Foxo1_Pa1_Pd0_Pe0_pUb0 [nucleus] => nucleus_Foxo1_Pa1_Pd0_Pe1_pUb0 [nucleus]
   modifiers: JNK_P [cytoplasm] (raises the rate), nucleus_Foxo1_Pa1_Pd0_Pe0_pUb0 [nucleus]
   rate = nucleus * function_271(JNK_P, by_jnk_phos_factor, cytoplasm, kkin, nucleus, nucleus_Foxo1_Pa1_Pd0_Pe0_pUb0)
   with kkin = 5e-05
272. conversion of dnabound_Foxo1_Pa1_Pd0_Pe0_pUb0 to dnabound_Foxo1_Pa1_Pd0_Pe1_pUb0 by JNK_P: dnabound_Foxo1_Pa1_Pd0_Pe0_pUb0 [dnabound] => dnabound_Foxo1_Pa1_Pd0_Pe1_pUb0 [dnabound]
   modifiers: JNK_P [cytoplasm] (raises the rate), dnabound_Foxo1_Pa1_Pd0_Pe0_pUb0 [dnabound]
   rate = dnabound * function_272(JNK_P, by_jnk_phos_factor, cytoplasm, dnabound, dnabound_Foxo1_Pa1_Pd0_Pe0_pUb0, kkin)
   with kkin = 5e-05
273. conversion of cytoplasm_Foxo1_Pa1_Pd0_Pe0_pUb1 to cytoplasm_Foxo1_Pa1_Pd0_Pe1_pUb1 by JNK_P: cytoplasm_Foxo1_Pa1_Pd0_Pe0_pUb1 [cytoplasm] => cytoplasm_Foxo1_Pa1_Pd0_Pe1_pUb1 [cytoplasm]
   modifiers: JNK_P [cytoplasm] (raises the rate), cytoplasm_Foxo1_Pa1_Pd0_Pe0_pUb1 [cytoplasm]
   rate = cytoplasm * function_273(JNK_P, by_jnk_phos_factor, cytoplasm, cytoplasm_Foxo1_Pa1_Pd0_Pe0_pUb1, kkin)
   with kkin = 5e-05